squalene synthase
KEGG reaction R06223

Equation
2 trans,trans-Farnesyl diphosphate + NADPH + H+ <=> Squalene + 2 Diphosphate + NADP+

Compounds
* NADPH (C00005, C21H30N7O17P3)
* NADP+ (C00006, C21H29N7O17P3)
* Diphosphate (C00013, H4P2O7)
* H+ (C00080, H)
* trans,trans-Farnesyl diphosphate (C00448, C15H28O7P2)
* Squalene (C00751, C30H50)

Substrate-product pairs
* NADPH / NADP+ (RC00001)
* trans,trans-Farnesyl diphosphate / Squalene (RC02839)

Pathways
* Metabolic pathways (map01100)

Enzymes
* squalene synthase (EC 2.5.1.21)

Orthologs
* farnesyl-diphosphate farnesyltransferase (FDFT1, K00801): human FDFT1; budding yeast ERG9; Arabidopsis SQS1, SQS2

Comment
* two-step reaction (see R00702+R02872)

Cross-references
* RHEA: 32298
